Reaction: S-adenosyl-L-homocysteine (MNXM1102167) + 6-O-methyldeacetylisoipecoside (MNXM114463) + H(+) (MNXM1) = S-adenosyl-L-methionine (MNXM1363767) + deacetylisoipecoside (MNXM3253)
Mass and charge balanced.
Compounds:
- S-adenosyl-L-homocysteine (MNXM1102167; chebi:57856), C14H20N6O5S, charge 0, SMILES NC1=NC=NC2=C1N=CN2[C@@H]1O[C@H](CSCC[C@H]([NH3+])C(=O)[O-])[C@@H](O)[C@H]1O
- 6-O-methyldeacetylisoipecoside (MNXM114463; chebi:229555), C26H36NO11, charge 1, SMILES C=C[C@H]1[C@H](O[C@@H]2O[C@H](CO)[C@@H](O)[C@H](O)[C@H]2O)OC=C(C(=O)OC)[C@H]1C[C@@H]1[NH2+]CCC2=C1C=C(O)C(OC)=C2
- H(+) (MNXM1; mnx:PROTON), H, charge 1, SMILES [H+]
- S-adenosyl-L-methionine (MNXM1363767; chebi:59789), C15H23N6O5S, charge 1, SMILES C[S+](CC[C@H]([NH3+])C(=O)[O-])C[C@H]1O[C@@H](N2C=NC3=C2N=CN=C3N)[C@H](O)[C@@H]1O
- deacetylisoipecoside (MNXM3253; chebi:58091), C25H34NO11, charge 1, SMILES C=C[C@H]1[C@H](O[C@@H]2O[C@H](CO)[C@@H](O)[C@H](O)[C@H]2O)OC=C(C(=O)OC)[C@H]1C[C@@H]1[NH2+]CCC2=C1C=C(O)C(O)=C2

The same reaction in each source database:
- KEGG: Deacetylisoipecoside + S-Adenosyl-L-methionine <=> 6-O-Methyldeacetylisoipecoside + S-Adenosyl-L-homocysteine
- MetaCyc: S-adenosyl-L-methionine + deacetylisoipecoside => 6-O-methyl-N-deacetylisoipecoside + S-adenosyl-L-homocysteine + H+
- Rhea: deacetylisoipecoside + S-adenosyl-L-methionine = 6-O-methyldeacetylisoipecoside + S-adenosyl-L-homocysteine + H(+)
- ModelSEED: S-Adenosyl-L-methionine + Deacetylisoipecoside = S-Adenosyl-homocysteine + H+ + 6-O-methyl-N-deacetylisoipecoside

Names: S-adenosyl-L-methionine:deacetylisoipecoside 6-O-methyltransferase
EC numbers: 2.1.1; 2.1.1.-
Source identifiers: KEGG R11681, MetaCyc RXN-13790, Rhea 80663, ModelSEED rxn46493
MetaNetX MNXR118301
